Pathway: lipopolysaccharide biosynthesis
Organism: Salmonella agona (strain SL483)

Class: Bacterial outer membrane biogenesis

Member: Bifunctional polymyxin resistance protein ArnA, gene arnA (SeAg_B2435), UniProt B5EZH8, EC 2.1.2.13, 1.1.1.305
  UDP-alpha-D-glucuronate + NAD(+) = UDP-beta-L-threo-pentopyranos-4-ulose + CO2 + NADH [RHEA:24702]
  UDP-4-amino-4-deoxy-beta-L-arabinose + (6R)-10-formyltetrahydrofolate = UDP-4-deoxy-4-formamido-beta-L-arabinose + (6S)-5,6,7,8-tetrahydrofolate + H(+) [RHEA:24706]
  Function: Bifunctional enzyme that catalyzes the oxidative decarboxylation of UDP-glucuronic acid (UDP-GlcUA) to UDP-4-keto-arabinose (UDP-Ara4O) and the addition of a formyl group to UDP-4-amino-4-deoxy-L-arabinose (UDP-L-Ara4N) to form UDP-L-4-formamido-arabinose (UDP-L-Ara4FN). The modified arabinose is attached to lipid A and is required for resistance to polymyxin and cationic antimicrobial peptides.
  Evidence for the pathway: by sequence model
Member: UDP-4-amino-4-deoxy-L-arabinose--oxoglutarate aminotransferase, gene arnB (SeAg_B2433), UniProt B5EZH6, EC 2.6.1.87
  UDP-4-amino-4-deoxy-beta-L-arabinose + 2-oxoglutarate = UDP-beta-L-threo-pentopyranos-4-ulose + L-glutamate [RHEA:24710]
  Cofactors: pyridoxal 5'-phosphate
  Evidence for the pathway: by sequence model
Member: Undecaprenyl-phosphate 4-deoxy-4-formamido-L-arabinose transferase, gene arnC (SeAg_B2434), UniProt B5EZH7, EC 2.4.2.53
  UDP-4-deoxy-4-formamido-beta-L-arabinose + di-trans,octa-cis-undecaprenyl phosphate = 4-deoxy-4-formamido-alpha-L-arabinopyranosyl di-trans,octa-cis-undecaprenyl phosphate + UDP [RHEA:27722]
  Location: Cell inner membrane; Multi-pass membrane protein
  Function: Catalyzes the transfer of 4-deoxy-4-formamido-L-arabinose from UDP to undecaprenyl phosphate. The modified arabinose is attached to lipid A and is required for resistance to polymyxin and cationic antimicrobial peptides.
  Evidence for the pathway: by sequence model
Member: Probable 4-deoxy-4-formamido-L-arabinose-phosphoundecaprenol deformylase ArnD, gene arnD (SeAg_B2436), UniProt B5EZH9, EC 3.5.1.n3
  4-deoxy-4-formamido-alpha-L-arabinopyranosyl di-trans,octa-cis-undecaprenyl phosphate + H2O = 4-amino-4-deoxy-alpha-L-arabinopyranosyl di-trans,octa-cis-undecaprenyl phosphate + formate [RHEA:27734]
  Evidence for the pathway: by sequence model
Member: Probable 4-amino-4-deoxy-L-arabinose-phosphoundecaprenol flippase subunit ArnE, gene arnE (SeAg_B2438), UniProt B5EZI1
  Location: Cell inner membrane; Multi-pass membrane protein
  Function: Translocates 4-amino-4-deoxy-L-arabinose-phosphoundecaprenol (alpha-L-Ara4N-phosphoundecaprenol) from the cytoplasmic to the periplasmic side of the inner membrane.
  Evidence for the pathway: by sequence model
Member: Probable 4-amino-4-deoxy-L-arabinose-phosphoundecaprenol flippase subunit ArnF, gene arnF (SeAg_B2439), UniProt B5EZI2
  Location: Cell inner membrane; Multi-pass membrane protein
  Function: Translocates 4-amino-4-deoxy-L-arabinose-phosphoundecaprenol (alpha-L-Ara4N-phosphoundecaprenol) from the cytoplasmic to the periplasmic side of the inner membrane.
  Evidence for the pathway: by sequence model
Member: 2-dehydro-3-deoxyphosphooctonate aldolase, gene kdsA (SeAg_B1367), UniProt B5F4I0, EC 2.5.1.55
  D-arabinose 5-phosphate + phosphoenolpyruvate + H2O = 3-deoxy-alpha-D-manno-2-octulosonate-8-phosphate + phosphate [RHEA:14053]
  Location: Cytoplasm
  Evidence for the pathway: by sequence model
Member: 3-deoxy-manno-octulosonate cytidylyltransferase, gene kdsB (SeAg_B0994), UniProt B5F1S0, EC 2.7.7.38
  3-deoxy-alpha-D-manno-oct-2-ulosonate + CTP = CMP-3-deoxy-beta-D-manno-octulosonate + diphosphate [RHEA:23448]
  Location: Cytoplasm
  Function: Activates KDO (a required 8-carbon sugar) for incorporation into bacterial lipopolysaccharide in Gram-negative bacteria.
  Evidence for the pathway: by sequence model
